# Ovarian dysgenesis
KEGG disease H00599
Also called: 46,XX gonadal dysgenesis
Category: Reproductive system disease

Ovarian dysgenesis (ODG), also known as 46,XX gonadal dysgenesis, is a rare, genetically heterogeneous disorder characterized by lack of spontaneous pubertal development, primary amenorrhea, uterine hypoplasia, and hypergonadotropic hypogonadism as a result of streak gonads.

Genes:
  (ODG1) FSHR (follicle stimulating hormone receptor)
  (ODG2) BMP15 (bone morphogenetic protein 15)
  (ODG3) PSMC3IP (PSMC3 interacting protein)
  (ODG4) MCM9 (minichromosome maintenance 9 homologous recombination repair factor)
  (ODG5) SOHLH1 (spermatogenesis and oogenesis specific basic helix-loop-helix 1)
  (ODG6) NUP107 (nucleoporin 107)
  (ODG7) MRPS22 (mitochondrial ribosomal protein S22)
  (ODG8) ESR2 (estrogen receptor 2)
  (ODG9) SPIDR (scaffold protein involved in DNA repair)
  (ODG10) ZSWIM7 (zinc finger SWIM-type containing 7)
  (ODG11) HROB (homologous recombination factor with OB-fold)

Networks:
  TGFB signaling (nt06507)
  Interstrand crosslink repair (nt06508)

Classification:
  Human diseases in ICD-11 classification > 20 Developmental anomalies > Structural developmental anomalies primarily affecting one body system > Structural developmental anomalies of the female genital system > LB45  Structural developmental anomalies of ovaries, fallopian tubes or broad ligaments
  Pathway-based classification of diseases > Replication, repair and transcription > nt06508  Interstrand crosslink repair
  Pathway-based classification of diseases > Signal transduction > nt06507  TGFB signaling

Cross-references:
  ICD-11: LB45.1
  MeSH: D023961
  OMIM: 233300 300510 614324 616185 617690 618078 618117 618187 619665 619834 620897

References:
  Hughes IA. Disorders of sex development: a new definition and classification. Best Pract Res Clin Endocrinol Metab 22:119-34 (2008) doi:10.1016/j.beem.2007.11.001
  Doherty E et al. A Novel mutation in the FSH receptor inhibiting signal transduction and causing primary ovarian failure. J Clin Endocrinol Metab 87:1151-5 (2002) PMID:11889179 [ODG1]
  Di Pasquale E et al. Hypergonadotropic ovarian failure associated with an inherited mutation of human bone morphogenetic protein-15 (BMP15) gene. Am J Hum Genet 75:106-11 (2004) PMID:15136966 [ODG2]
  Zangen D et al. XX ovarian dysgenesis is caused by a PSMC3IP/HOP2 mutation that abolishes coactivation of estrogen-driven transcription. Am J Hum Genet 89:572-9 (2011) PMID:21963259 [ODG3]
  Fauchereau F et al. A non-sense MCM9 mutation in a familial case of primary ovarian insufficiency. Clin Genet 89:603-7 (2016) PMID:26771056 [ODG4]
  Bayram Y et al. Homozygous loss-of-function mutations in SOHLH1 in patients with nonsyndromic hypergonadotropic hypogonadism. J Clin Endocrinol Metab 100:E808-14 (2015) PMID:25774885 [ODG5]
  Weinberg-Shukron A et al. A mutation in the nucleoporin-107 gene causes XX gonadal dysgenesis. J Clin Invest 125:4295-304 (2015) PMID:26485283 [ODG6]
  Chen A et al. Mutations in the mitochondrial ribosomal protein MRPS22 lead to primary ovarian insufficiency. Hum Mol Genet 27:1913-1926 (2018) PMID:29566152 [ODG7]
  Lang-Muritano M et al. Early-Onset Complete Ovarian Failure and Lack of Puberty in a Woman With Mutated Estrogen Receptor beta (ESR2). J Clin Endocrinol Metab 103:3748-3756 (2018) PMID:30113650 [ODG8]
  Smirin-Yosef P et al. A Biallelic Mutation in the Homologous Recombination Repair Gene SPIDR Is Associated With Human Gonadal Dysgenesis. J Clin Endocrinol Metab 102:681-688 (2017) PMID:27967308 [ODG9]
  McGlacken-Byrne SM et al. ZSWIM7 Is Associated With Human Female Meiosis and Familial Primary Ovarian Insufficiency. J Clin Endocrinol Metab 107:e254-e263 (2022) PMID:34402903 [ODG10]
  Tucker EJ et al. Meiotic genes in premature ovarian insufficiency: variants in HROB and REC8 as likely genetic causes. Eur J Hum Genet 30:219-228 (2022) PMID:34707299 [ODG11]
